One subsystem of  (BioModels MODEL2408040003), a genome-scale metabolic model of an unnamed organism: 4 reactions and 5 genes.

- R 3 Hydroxybutanoyl CoA <-> S 3 Hydroxybutyryl CoA in the mitochondria. 3-hydroxybutyryl-CoA epimerase (EC 5.1.2.3), encoded by LdBPK_261530.
- H2O + NADP+ + Succinic_semialdehyde -> 2 H + Succinate + Nicotinamide adenine dinucleotide phosphate reduced in the mitochondria. succinate-semialdehyde dehydrogenase (NADP) (EC 1.2.1.16), encoded by LdBPK_361840.
- Acetyl_CoA + Succinate <-> Succinyl_CoA + Acetate in the mitochondria. acetate succinate-CoA transferase, mitochondrial, no gene assigned.
- Succinyl_CoA + Acetoacetate <-> Succinate + Acetoacetyl_CoA in the mitochondria. 3-oxoacid CoA-transferase (Succinyl-CoA: acetoacetate) (EC 2.8.3.5), encoded by LdBPK_301910 or LdBPK_301920 or LdBPK_332470.

Subsystem: *Butanoate metabolism